Organism: Bos taurus
Type: enzyme
General function: Involved in calcium ion binding
Specific function: May modulate calcium-mediated postsynaptic signals. Complex formation with APBA2 and APP, stabilizes APP metabolism and enhances APBA2-mediated suppression of beta-APP40 secretion, due to the retardation of intracellular APP maturation.

## Associated metabolites
Calcium

Protein: Calsyntenin-3 (gene CLSTN3, UniProt Q0VCN6, BMDBP02799)